SNRPF (Homo sapiens): relations recorded in Comparative Toxicogenomics Database
Gene-to-gene relations here were derived automatically, often by joining two papers through a shared chemical. They need not mean that one gene acts on the other.

SNRPF has its expression controlled by INS [PMID 28628672]; NAT10 [PMID 35877022].
SNRPF has its state changed by ADIPOQ [PMID 19081562, 27156127]; AKR1C3 [PMID 19010312, 20036328, 27156127]; AQP7 [PMID 11972053, 32406909]; AQP9 [PMID 11972053, 19341753, 32406909]; AS3MT [PMID 28537708, 32406909]; BMP15 [PMID 22366471, 27156127]; BMP2 [PMID 23313114, 27156127]; CGA [PMID 19501113, 20378682, 22451503, 27156127]; CGB3 [PMID 8263139, 18191855, 19368227, 20130263, 22429990, 22461451 and 2 more]; CGB5 [PMID 8263139, 18191855, 19368227, 20130263, 22429990, 22461451 and 2 more]; CGB8 [PMID 8263139, 18191855, 19368227, 20130263, 22429990, 22461451 and 2 more]; COMT [PMID 15288375, 27156127]; CTSL [PMID 23968587, 32406909]; CYP19A1 [PMID 9435150, 16024248, 16030167, 16054388, 16569475, 21259292 and 4 more]; CYP1A1 [PMID 27156127, 31374317]; CYP2C19 [PMID 9714305, 27156127]; ESR1 [PMID 16061840, 27156127]; ESRRA [PMID 20351196, 27156127]; FGF8 [PMID 27156127]; FGF9 [PMID 22798350, 27156127]; FSHB [PMID 8263139, 17028438, 18535249, 19081562, 19501113, 22067323 and 12 more]; GDF9 [PMID 22366471, 27156127]; GSTO1 [PMID 16930657, 32406909]; HSD17B1 [PMID 16054388, 18855374, 27156127]; HSD17B12 [PMID 16166196, 17280614, 17641292, 27156127].
SNRPF has its state changed by HSD17B2 [PMID 16054388, 27156127]; HSD17B4 [PMID 16054388, 27156127]; HSD17B7 [PMID 16054388, 27156127]; IGF1 [PMID 17656051, 19081562, 21239528, 21315524, 22798350, 23152920 and 2 more]; IGF2 [PMID 24055520, 27156127]; LHB [PMID 8263139, 19394185, 23433069, 27156127]; NAMPT [PMID 23315983, 27156127]; PNP [PMID 12928150, 19248796, 32406909]; PRL [PMID 2943108, 12650681, 27156127]; SLCO1B1 [PMID 16479312, 32406909]; SULT1E1 [PMID 27156127]; TGFB1 [PMID 18635743, 27156127]; TNF [PMID 16030167, 27156127].
SNRPF is affected by 17beta-estradiol [PMID 27156127]; 3-isobutyl-1-methyl-7H-xanthine [PMID 28628672]; Arsenic Trioxide [PMID 20458559]; CD437 [PMID 12958071]; FR900359 [PMID 37730182]; Resveratrol [PMID 23557933]; Yessotoxin [PMID 30679557]; all-trans-retinoic acid [PMID 33167477]; arsenite(3-) [PMID 32406909]; benzo[a]pyrene [PMID 27901495]; bisphenol A [PMID 21786754, 25181051, 29275510, 30903817, 33221593]; bisphenol F [PMID 28628672]; cadmium atom [PMID 24284285, 35301059]; chloropicrin [PMID 26352163]; cisplatin [PMID 27392435]; cobalt dichloride [PMID 19376846]; cyclosporin A [PMID 25562108]; dexamethasone [PMID 28628672]; dicrotophos [PMID 28302478]; disodium selenite [PMID 18175754]; indometacin [PMID 28628672]; ivermectin [PMID 32959892]; lead(0) [PMID 28903495]; ozone [PMID 35430440]; sodium arsenite [PMID 28595984, 34032870].
SNRPF is affected by sunitinib [PMID 31533062]; temozolomide [PMID 31758290]; testosterone [PMID 33359661]; torkinib [PMID 30679557]; valproic acid [PMID 25979313].
SNRPF is in a complex with ESR1; G3BP1.